SEC15 (SGD:S000003202)
Organism: Saccharomyces cerevisiae S288C
Type: Gene Ontology causal activity model

Annotated activities:
- SEC15 acts in exocytosis [PMID 6996832]
- SEC15 acts in Golgi to plasma membrane transport [PMID 7026045]
- SEC15 has small GTPase binding [PMID 10022848]
Other statements:
- SEC15 (located in cellular bud neck) [PMID 16478783]
- SEC15 (located in cellular bud tip) [PMID 16478783]
- SEC15 (located in incipient cellular bud site) [PMID 16478783]
- SEC15 (located in mating projection tip) [PMID 19053807]
- SEC15 (located in prospore membrane) [PMID 24390141]
- SEC15 (part of exocyst) [PMID 1512289]